Organism: Escherichia coli K-12
EC: 1.7.2.2

## Function
Involved in nitrogen compound metabolic process. Plays a role in nitrite reduction.

Enzyme or complex: cytochrome c nitrite reductase (Cytochrome c-552, nrfA, UniProt P0ABK9)